The Putative 3 TMS Holin (3-Hol) Family (TC 1.E.56)

Transporter Classification Database family. Class 1: Channels/Pores; subclass 1.E: Holins.

The 3-Hol family is large with thousands of members, all of small size and usually with 3 TMSs. Many family members are annotated as holins. They derive from proteobacteria and their phage.